Causal activity model. Organism: Danio rerio.

1. phosphatase activity, enabled by nudt1 [PMID 32144205]
   input: N(6)-methyl-dATP(4-)
   is causally upstream of or within purine deoxyribonucleotide metabolic process [PMID 32144205]

Gene products: nudt1

Model: ZDB-PUB-200308-5